AGPAT1 (Homo sapiens): relations recorded in Comparative Toxicogenomics Database
Pathway Commons computed the links between genes from records about chemicals. Many just mean that two genes share a chemical or a treatment in the cited papers.

AGPAT1 has its expression controlled by INS [PMID 28628672].
AGPAT1 is affected by 2,3,7,8-tetrachlorodibenzodioxine [PMID 23152189]; 3-isobutyl-1-methyl-7H-xanthine [PMID 28628672]; 4-(N-nitrosomethylamino)-1-(3-pyridyl)butan-1-one [PMID 20146248]; Arsenic [PMID 25304211]; CGP 52608 [PMID 28238834]; GW 4064 [PMID 30611723]; GW 7647 [PMID 30611723]; Resveratrol [PMID 23557933]; aristolochic acid A [PMID 33212167]; benzo[a]pyrene [PMID 20106945, 20146248, 27901495, 32234424]; bisphenol A [PMID 30903817, 31601247]; bisphenol F [PMID 28628672]; cobalt dichloride [PMID 19376846]; cyclosporin A [PMID 20106945, 25562108]; dexamethasone [PMID 28628672]; dicrotophos [PMID 28302478]; farnesol [PMID 30611723]; fulvestrant [PMID 31601247]; indometacin [PMID 28628672]; oleic acid [PMID 30611723]; perfluorononanoic acid [PMID 32588087]; phenobarbital [PMID 19159669]; thimerosal [PMID 27188386].
AGPAT1 is in a complex with RORA.